Relations of Homo sapiens PPP1R27 in Comparative Toxicogenomics Database, through Pathway Commons

PPP1R27 is affected by Licochalcone B [PMID 33647349]; N-Nitrosopyrrolidine [PMID 32234424]; O-methyleugenol [PMID 32234424]; Resveratrol [PMID 23557933]; S-(1,2-dichlorovinyl)-L-cysteine [PMID 35811015]; aristolochic acid A [PMID 33212167]; benzo[a]pyrene [PMID 22610609, 25908611, 27901495, 32234424]; cadmium atom [PMID 31738976]; lipopolysaccharide [PMID 35811015]; propanal [PMID 26079696]; rotenone [PMID 29955902]; sodium arsenite [PMID 29301061]; valproic acid [PMID 29154799].